Regulon: SO3393 regulon
Organism: Shewanella sp MR-7
Source: RegPrecise 3
Regulator type: Transcription factor
Regulation mode: repressor
Size: 2 genes in 2 operons
Method: comparative genomics reconstruction; positions are relative to the first gene's start codon
Biological process: Drug resistance
Regulator family: TetR
Regulator locus tag: Shewmr7_1228
Regulog: SO3393 - Shewanellaceae

Regulated operons:
- SO3393. Sites: TCTTGAATATGCATTCAAGA at -115 (score 7); ATTTGAACGATCATTCAAGA at -88 (score 5.5); TTTTGAATGTTTGTTCAAAA at -64 (score 5.5). Genes: SO3393 (Shewmr7_1228): Transcriptional regulator, TetR family.
- SO3392. Sites: TTTTGAACAAACATTCAAAA at -85 (score 5.5); TCTTGAATGATCGTTCAAAT at -61 (score 5.5); TCTTGAATGCATATTCAAGA at -34 (score 7). Genes: SO3392 (Shewmr7_1229): NADH-dependent flavin oxidoreductase, Oye family.
